Ramp1 (MGI:MGI:1858418)
GO-CAM causal activity model. Organism: Mus musculus.

Annotated activities:
- Ramp1 has coreceptor activity [direct assay: PMID 10854696]
- Ramp1 acts causally upstream of or within G protein-coupled receptor signaling pathway [physical interaction: PMID 10854696]